heme arginate
Rattus norvegicus, Comparative Toxicogenomics Database, MeSH C048849

Heme arginate results in increased activity of protein:
- Hmbs, Hmox1 (PMID 3580703)

Heme arginate results in decreased activity of protein:
- Cyp1a1 (PMID 3580703)

Interactions in context:
- chromium mesoporphyrin inhibits the reaction [heme arginate inhibits the reaction [Desoxycorticosterone Acetate results in decreased expression of ADIPOQ protein]] (PMID 23089228)
- heme arginate inhibits the reaction [Desoxycorticosterone Acetate results in decreased expression of ADIPOQ protein] (PMID 23089228)
- heme arginate inhibits the reaction [Desoxycorticosterone Acetate results in increased expression of CCL2 protein] (PMID 23089228)
- chromium mesoporphyrin inhibits the reaction [heme arginate inhibits the reaction [Desoxycorticosterone Acetate results in increased expression of EDN1 protein]] (PMID 23089228)
- heme arginate inhibits the reaction [Desoxycorticosterone Acetate results in increased expression of EDN1 protein] (PMID 23089228)
- heme arginate inhibits the reaction [Desoxycorticosterone Acetate results in increased expression of ICAM1 protein] (PMID 23089228)
- chromium mesoporphyrin inhibits the reaction [heme arginate inhibits the reaction [Desoxycorticosterone Acetate results in decreased expression of INS1 protein]] (PMID 23089228)
- heme arginate inhibits the reaction [Desoxycorticosterone Acetate results in decreased expression of INS1 protein] (PMID 23089228)
- chromium mesoporphyrin inhibits the reaction [heme arginate inhibits the reaction [Desoxycorticosterone Acetate results in increased expression of JUN mRNA]] (PMID 23089228)
- heme arginate inhibits the reaction [Desoxycorticosterone Acetate results in increased expression of JUN mRNA] (PMID 23089228)
- heme arginate inhibits the reaction [Desoxycorticosterone Acetate results in increased expression of JUN protein] (PMID 23089228)
- chromium mesoporphyrin inhibits the reaction [heme arginate inhibits the reaction [Desoxycorticosterone Acetate results in increased expression of MAPK9 mRNA]] (PMID 23089228)
- heme arginate inhibits the reaction [Desoxycorticosterone Acetate results in increased expression of MAPK9 mRNA] (PMID 23089228)
- heme arginate inhibits the reaction [Desoxycorticosterone Acetate results in increased expression of NFKB2 protein] (PMID 23089228)
- chromium mesoporphyrin inhibits the reaction [heme arginate inhibits the reaction [Desoxycorticosterone Acetate results in increased expression of RELA mRNA]] (PMID 23089228)
- heme arginate inhibits the reaction [Desoxycorticosterone Acetate results in increased expression of RELA mRNA] (PMID 23089228)
